EC 3.4.22.B6: cathepsin B-like protease (BRENDA)
Reaction: the enzyme does not readily hyrolyze benzyloxycarbonyl-Arg-Arg-7-amido-4-methylcoumarin (which is cleaved by cathespsin B). The enzyme is not able to cleave synthetic substrates having an Arg in position P2
Class: Hydrolases > Acting on peptide bonds (peptidases) > Cysteine endopeptidases
Synonyms: AC-5 cathepsin B-like protease, CatB, CatB2, cathepsin B type protease, cathepsin B-like cysteine protease, cathepsin B-like cysteine protease 1, cathepsin B-like cysteine protease 2, cathepsin B-like cysteine proteinase, cathepsin B-like cysteine proteinase 1, cathepsin B-like cysteine proteinase 2, cathepsin B-like peptidase, cathepsin B-like prorease, cathepsin B-like protease, CBc1, CBc6, CBL1, CmCatB, CmCatB1, CmCatB2, CPB, CPC, CPC protease, eimeripain, HCB, LmacatB, More, TbCatB, TcoCBc1, TcoCBc6, TrCB2

Sakanari, J.A.; Nadler, S.A.; Chan, V.J.; Engel, J.C.; Leptak, C.; Bouvier J. Leishmania major: comparison of the cathepsin L- and B-like cysteine protease genes with those of other trypanosomatids (1997), Exp. Parasitol., 85, 63-76.
Organisms: Leishmania major
Protein: P90627

Selzer, P.M.; Chen, X.; Chan, V.J.; Cheng, M.; Kenyon, G.L.; Kuntz, I.D.; Sakanari, J.A.; Cohen, F.E.; McKerrow, J.H. Leishmania major: molecular modeling of cysteine proteases and prediction of new nonpeptide inhibitors (1997), Exp. Parasitol., 87, 212-221.
Organisms: Leishmania major
Substrates and products: the enzyme is not able to cleave synthetic substrates having an Arg in position P2
Inhibitors (-): PS28 (IC50: 0.01 mM); ZLIII115A (IC50: 0.01 mM); ZLIII33A (IC50: 0.0005); ZLIII43A (IC50: 0.002 mM)
IC50: 0.0005 mM for ZLIII33A (IC50: 0.0005 mM); 0.002 mM for ZLIII43A (IC50: 0.002 mM); 0.01 mM for PS28 (IC50: 0.01 mM); 0.01 mM for ZLIII115A (IC50: 0.01 mM)
Source tissue: promastigote

Zhao, X.F.; An, X.M.; Wang, J.X.; Dong, D.J.; Du, X.J.; Sueda, S.; Kondo, H. Expression of the Helicoverpa cathepsin B-like proteinase during embryonic development (2005), Arch. Insect Biochem. Physiol., 58, 39-46.
Organisms: Helicoverpa armigera
Protein: female worms, three isozymes of HCB
Natural substrates and products: the enzyme is involved in yolk protein degradation during embryogenesis
Source tissue: egg (developing, HCB expression analysis during embryogenesis, overview); fat body (of femal adult worms); ovarian follicle (in the sphere of yolk granules); ovary (three isozymes of HCB)
Subunits: x * 37000, recombinant detagged enzyme, SDS-PAGE
Molecular weight: 37000 Da (x * 37000, recombinant detagged enzyme, SDS-PAGE)
Cloning: expression of GST-tagged enzyme in Escherichia coli strain BL21
Purification: recombinant GST-tagged enzyme from Escherichia coli strain BL21 to homogeneity, the tag is cleaved off by thrombin
Names used: HCB

Mottram, J.C.; Coombs, G.H.; Alexander, J. Cysteine peptidases as virulence factors of Leishmania (2004), Curr. Opin. Microbiol., 7, 375-381.
Organisms: Leishmania amazonensis, Leishmania major, Leishmania mexicana
Protein: gene CPC [Leishmania major, Leishmania mexicana]
Natural substrates and products: the enzyme is involved in the inhibition of antigen presentation by degrading MHC class II molecules in the parasiophorus vacuole [Leishmania amazonensis]; the enzyme might be involved in activation of TGF-beta, a suppressive cytokine in Leishmania infection [Leishmania major]; the enzyme might be involved in activation of TGF-beta, a suppressive cytokine in Leishmania infection, the enzyme is involved in the inhibition of antigen presentation by degrading MHC class II molecules in the parasiophorus vacuole [Leishmania mexicana]
Inhibitors (-): CA074 (specific inhibition of CPC) [Leishmania amazonensis, Leishmania major, Leishmania mexicana]; cystatin (protects against Leishmania infection in vivo) [Leishmania amazonensis, Leishmania mexicana]; Leishmania cysteine peptidase inhibitor 1 (i.e. ICP, inhibitor of CPs from family C1 clan A) [Leishmania amazonensis, Leishmania major, Leishmania mexicana]
Localisation: lysosome [Leishmania major]; vacuole [Leishmania mexicana, Leishmania amazonensis]
Source tissue: amastigote (expression in virulence) [Leishmania mexicana]
Names used: CPC [Leishmania mexicana, Leishmania amazonensis, Leishmania major]; the enzyme belongs to the cysteine protease family C1 clan CA [Leishmania mexicana, Leishmania amazonensis, Leishmania major]

Jasmer, D.P.; Mitreva, M.D.; McCarter, J.P. mRNA sequences for Haemonchus contortus intestinal cathepsin B-like cysteine proteases display an extreme in abundance and diversity compared with other adult mammalian parasitic nematodes (2004), Mol. Biochem. Parasitol., 137, 297-305.
Organisms: Haemonchus contortus
Protein: female, several genes of the cbl family
Source tissue: intestine (female)
Cloning: construction of a intestinal cDNA library, DNA sequence determination and analysis of several genes of the cbl family, analysis of 686 cbl ESTs from USA or UK isolates containing 123 clusters, sequence and antigenic diversity, overview
Names used: cathepsin B-like cysteine protease

Graber, S.; Maiti, S.; Halpain, S. Cathepsin B-like proteolysis and MARCKS degradation in sub-lethal NMDA-induced collapse of dendritic spines (2004), Neuropharmacology, 47, 706-713.
Organisms: Homo sapiens
Natural substrates and products: the enzyme is involved in lethal N-methyl-D-aspartate-induced collapse and F-actib loss of dendritic spines, sub-lethal ecitosis injury to dendrites can elicit loss or shrinkage of dendritic spines, specific enzyme inhibitors attenuate the effect, overview; myristoylated-alanine-rich C-kinase + H2O -> ? (specific degradation, the enzyme degrades the protein involved in actin cytoskeleton regulation)
Substrates and products: myristoylated-alanine-rich C-kinase substrate + H2O -> ? (i.e. MARCKS, specific degradation)
Inhibitors (-): CA074Me (specific inhibition); cathepsin L inhibitor 1 (has a lower inhibitory effct on cathepsin B-like protease)
Localisation: lysosome; synapse
Source tissue: cell culture; hippocampus (neurons); neuron (hippocampal)
Names used: cathepsin B type protease

Mendoza-Palomares, C.; Biteau, N.; Giroud, C.; Coustou, V.; Coetzer, T.; Authie, E.; Boulange, A.; Baltz, T. Molecular and biochemical characterization of a cathepsin B-like protease family unique to Trypanosoma congolense (2008), Eukaryot. Cell, 7, 684-697.
Organisms: Trypanosoma congolense
Protein: CBc1 (B2C323)
Substrates and products: 2-aminobenzoyl-Phe-Arg-Ala-(2,4-dinitrophenyl)-epsilon-NH2-lysine + H2O -> ?; benzyloxycarbonyl-Arg-Arg-7-amido-4-methylcoumarin + H2O -> CBZ-Arg-Arg + 7-amino-4-methylcoumarin; benzyloxycarbonyl-Phe-Arg-7-amido-4-methylcoumarin + H2O -> benzyloxycarbonyl-Phe-Arg + 7-amino-4-methylcoumarin; no hydrolysis of benzoyloxycarbonyl-Phe-Arg-7-amido-4-methylcoumarin and benzoyloxycarbonyl-Arg-Arg-7-amido-4-methylcoumarin; Nalpha-benzyloxycarbonyl-Phe-Arg-7-amido-4-methylcoumarin + H2O -> Nalpha-benzyloxycarbonyl-Phe-Arg + 7-amino-4-methylcoumarin
Activators (+): DTT (no activity in buffer lacking DTT)
Inhibitors (-): acetyl-Leu-Val-lysinal (350 nM, 37°C, pH 4.5, 1 h, 15% inhibition); CA074 (350 nM, 37°C, pH 4.5, 1 h, complete inhibition); CBZ-Phe-Gly-NHO-Bz-pMe (350 nM, 37°X, pH 4.5, 1 h, 87% inhibition); cystatin (350 nM, 37°C, pH 4.5, 1 h, 23% inhibition); E-64 (350 nM, 37°C, pH 4.5, 1 h, complete inhibition)
KM: 0.1234 mM for Nalpha-benzyloxycarbonyl-Phe-Arg-7-amido-4-methylcoumarin; 0.1733 mM for N2-benzyloxycarbonyl-Arg-Arg-7-amido-4-methylcoumarin
kcat: 1.09 s-1 for Nalpha-benzyloxycarbonyl-Phe-Arg-7-amido-4-methylcoumarin; 3-6 s-1 for CBZ-Arg-Arg-7-amido-4-methylcoumarin; 3.49 s-1 for N2-benzyloxycarbonyl-Arg-Arg-7-amido-4-methylcoumarin
Localisation: lysosome
Source tissue: bloodstream form; bloodstream form (expressed mainly in bloodstream form)
Post-translational modification: proteolytic modification (TcoCBc1 is able to autocatalyze its maturation 21 residues upstream of the predicted start of the catalytic domain); proteolytic modification (TcoCBc6 is able to autocatalyze its maturation 31 residues, upstream of the predicted start of the catalytic domain)
Molecular weight: SDS-PAGE analysis of the eluted recombinant protein reveals a prominent band of 39000 Da and a minor protein of 40000 Da. These bands correspond to glycosylated forms of a 35000 Da protein, the expected size of the protease; SDS-PAGE analysis of the eluted recombinant protein reveals a prominent band of 40000 Da and a minor protein of 50000 Da. These bands correspond to glycosylated forms of a 36000 Da protein, the expected size of the protease
pH optimum: 4.5
pH range: 4-6.5 (pH 4.0: about 30% of maximal activity, pH 6.5: about 75% of maximal activity)
Cloning: six-His-tagged protein is expressed in Pichia pastoris strain X-33
Application: medicine (TcoCBc1 elicits an important immune response in experimentally infected cattle. The protein is a potential therapeutic target and is a plausible antigen for Trypanosoma congolense diagnosis)
Names used: CBc1; CBc6; TcoCBc1; TcoCBc6

Ahn, J.E.; Guarino, L.A.; Zhu-Salzman, K. Seven-up facilitates insect counter-defense by suppressing cathepsin B expression (2007), FEBS J., 274, 2800-2814.
Organisms: Callosobruchus maculatus
Natural substrates and products: CmSvp may contribute to insect counter-defense, in part by inhibiting CmCatB expression under normal growth conditions, but releasing the inhibition when insects are challenged by dietary protease inhibitors
Names used: cathepsin B-like cysteine protease; CmCatB

Miranda-Miranda, E.; Zamora-Ruiz, A.; Cossio-Bayugar, R. Molecular cloning and expression of a Caenorhabditis elegans Cathepsin B-like Protease (2009), Biotechnology, 8, 242-247.
Organisms: Caenorhabditis elegans
Protein: cpr-6 (P43510)
Substrates and products: Arg-Arg-7-amido-4-methylcoumarin + H2O -> Arg-Arg + 7-amino-4-methylcoumarin; Gelatin + H2O -> ?; Phe-Arg-7-amido-4-methylcoumarin + H2O -> Phe-Arg + 7-amino-4-methylcoumarin; Tyr-Val-Ala-Asp-7-amido-4-methylcoumarin + H2O -> Tyr-Val-Ala-Asp + 7-amino-4-methylcoumarin
Inhibitors (-): E-64; no significant inhibitory effects for pepstatin and PMSF
Subunits: x * 35000, x * 45000, gelatin SDS-PAGE digestion assay
Molecular weight: 35000 Da (x * 35000, x * 45000, gelatin SDS-PAGE digestion assay); 45000 Da (x * 35000, x * 45000, gelatin SDS-PAGE digestion assay)
pH optimum: 6 (substrates: Phe-Arg-amino methyl coumarin, Arg-Artg-amino methyl coumarin)
Cloning: His-tagged version expressed in Sf9 cell
Purification: immobilized metal ion affinity chromatography (Ni2+)
Names used: cathepsin B-like protease

Chi, Y.H.; Koo, Y.D.; Dai, S.Y.; Ahn, J.E.; Yun, D.J.; Lee, S.Y.; Zhu-Salzman, K. N-glycosylation at non-canonical Asn-X-Cys sequence of an insect recombinant cathepsin B-like counter-defense protein (2010), Comp. Biochem. Physiol. B, 156, 40-47.
Organisms: Callosobruchus maculatus
Substrates and products: protein rGSII-D88N + H2O -> ? (legume lectin)
Post-translational modification: glycoprotein
Variants: N97Q/N207Q ((putative) glycosylation sites); N97Q/N207Q/N100Q ((putative) glycosylation sites); N97Q/N207Q/N111Q ((putative) glycosylation sites); N97Q/N207Q/N111Q/N236Q ((putative) glycosylation sites); N97Q/N207Q/N236Q ((putative) glycosylation sites)
Cloning: expressed in Pichia pastoris
Purification: ammonium sulfate precipitation, immobilized metal ion affinity chromatography (Ni2+)
Names used: cathepsin B-like cysteine protease

Doleckova, K.; Kasny, M.; Mikes, L.; Cartwright, J.; Jedelsky, P.; Schneider, E.; Dvorak, J.; Mountford, A.; Craik, C.; Horak, P. The functional expression and characterisation of a cysteine peptidase from the invasive stage of the neuropathogenic schistosome Trichobilharzia regenti (2009), Int. J. Parasitol., 39, 201-211.
Organisms: Trichobilharzia regenti
Protein: CB2 (A7L844)
Substrates and products: Boc-Val-Leu-Lys-7-amido-4-methylcoumarin + H2O -> Boc-Val-Leu-Lys + 7-amino-4-methylcoumarin; collagen type IV, elastin, keratin, fibrinogen type III and myelin basic protein are degraded; Z-Arg-Arg-7-amido-4-methylcoumarin + H2O -> Z-Arg-Arg + 7-amino-4-methylcoumarin; Z-Gly-Pro-Arg-7-amido-4-methylcoumarin + H2O -> Z-Gly-Pro-Arg + 7-amino-4-methylcoumarin; Z-Phe-Arg-7-amido-4-methylcoumarin + H2O -> Z-Phe-Arg + 7-amino-4-methylcoumarin
Inhibitors (-): N-(L-3-trans-propylcarbamoyloxirane-2-carbonyl)-Ile-Pro-OH (CA-074, irreversible inhibitor); N-(Na-carbonyl-Cpd-Gln-Ala-al)-Leu (elastatinal, irreversible inhibitor); N-trans-(epoxysuccinyl)-L-leucine 4-guanidinobutylamide (E-64, irreversible inhibitor); Z-Phe-Ala-diazomethylketone (irreversible inhibitor); Z-Phe-Phe-diazomethylketone (irreversible inhibitor); Z-Phe-Tyr(tBu)-diazomethylketone (irreversible inhibitor)
Post-translational modification: glycoprotein
Subunits: x * 28500, calculated for mature enzyme, x * 32000, SDS-PAGE (glycosylated)
Molecular weight: 28500 Da (x * 28500, calculated for mature enzyme, x * 32000, SDS-PAGE (glycosylated)); 32000 Da (x * 28500, calculated for mature enzyme, x * 32000, SDS-PAGE (glycosylated))
pH optimum: 6 (substrate Z-Arg-Arg-7-amido-4-methylcoumarin)
pH range: 4-6.5
pI: 5.9 (calculated for mature enzyme)
Cloning: expressed in Pichia pastoris
Purification: cation-exchange chromatography (Mono S)
Names used: cathepsin B-like peptidase; TrCB2

Kim, J.H.; Yang, A.H.; Sohn, H.J.; Kim, D.; Song, K.J.; Shin, H.J. Immunodominant antigens in Naegleria fowleri excretory--secretory proteins were potential pathogenic factors (2009), Parasitol. Res., 105, 1675-1681.
Organisms: Naegleria fowleri
Subunits: x * 24000, 2-D electrophoresis
Molecular weight: 24000 Da (x * 24000, 2-D electrophoresis)
Names used: cathepsin B-like protease

Kerr, I.D.; Wu, P.; Marion-Tsukamaki, R.; Mackey, Z.B.; Brinen, L.S. Crystal Structures of TbCatB and rhodesain, potential chemotherapeutic targets and major cysteine proteases of Trypanosoma brucei (2010), PLoS Negl. Trop. Dis., 4, e701.
Organisms: Trypanosoma brucei
Substrates and products: Z-Phe-Arg-7-amido-4-methylcoumarin + H2O -> Z-Phe-Arg + 7-amino-4-methylcoumarin
Inhibitors (-): N-(L-3-trans-propylcarbamoyl-oxirane-2-carbonyl)-L-Ile-L-Pro (CA074, irreversible inhibitor)
Variants: N216D (predicted glycosylation site)
Crystal structure: TbCatB/CA074 complex, hanging-drop method
Cloning: His-tagged version expressed in Pichia pastoris
Purification: from supernatant, immobilized metal ion affinity chromatography (Ni2+), ion-exchange chromatography (Mono-Q)
Names used: TbCatB (cathepsin B-like enzyme)

De Vries, E.; Bakker, N.; Krijgsveld, J.; Knox, D.P.; Heck, A.J.; Yatsuda, A.P. An AC-5 cathepsin B-like protease purified from Haemonchus contortus excretory secretory products shows protective antigen potential for lambs (2009), Vet. Res., 40, 41.
Organisms: Haemonchus contortus
Protein: Q25030
Inhibitors (-): cystatin (Haemonchus contortus, GenBank accession number AF035945); L-transepoxysuccinyl-L-leucylamido-(4-guanidino)-butane (E64)
Subunits: x * 43000, SDS-PAGE, predicted: 36700 Da (with pro-region and without signal peptide), 29000 Da (without pro-region)
Molecular weight: 43000 Da (x * 43000, SDS-PAGE, predicted: 36700 Da (with pro-region and without signal peptide), 29000 Da (without pro-region))
Purification: cystatin affinity chromatography
Names used: AC-5 cathepsin B-like protease

Thul, S.; Khan, F.; Khanuja, S. Cathepsin B-like protease from chili pepper revealed by in silico approach (2011), Plant OMICS, 4, 120-125.
Organisms: Capsicum frutescens, Nicotiana rustica
Protein: catch B (Q40413) [Nicotiana rustica]
Source tissue: fruit [Capsicum frutescens]
Organism: chili pepper []

Ni, F.; Wang, Y.; Zhang, J.; Yu, L.; Fang, W.; Luo, D. Cathepsin B-like and hemoglobin-type cysteine proteases: stage-specific gene expression in Angiostrongy cantonensis (2012), Exp. Parasitol., 131, 433-441.
Organisms: Angiostrongylus cantonensis
Protein: E5KEA9, E5KEB0 (E5KEA9: cathepsin B-like cysteine proteinase 1; cathepsin B-like enzyme gene 1; E5KEB0: cathepsin B-like cysteine proteinase 2; cathepsin B-like enzyme gene 2)
Source tissue: adult (high expression level); larva (low expression level); larva (high expression level in stage L3, negligible in stage L1); developmental expression analysis of gene AC-cathB-1, which is highly expressed in adult worms, overview; developmental expression analysis of gene AC-cathB-2, no expression in adult worm, overview
Cloning: gene AC-cathB-1, DNA and amino acid sequence determination and analysis, sequence comparisosns and phylogenetic analysis, quantitative real-time RT-PCR expression analysis; gene AC-cathB-2, DNA and amino acid sequence determination and analysis, sequence comparisosns and phylogenetic analysis, quantitative real-time RT-PCR expression analysis
Names used: cathepsin B-like cysteine proteinase 1; cathepsin B-like cysteine proteinase 2

Unciti-Broceta, J.D.; Maceira, J.; Morales, S.; Garcia-Perez, A.; Munoz-Torres, M.E.; Garcia-Salcedo, J.A. Nicotinamide inhibits the lysosomal cathepsin B-like protease and kills African trypanosomes (2013), J. Biol. Chem., 288, 10548-10557.
Organisms: Trypanosoma brucei
Protein: Q6R7Z5
Substrates and products: Z-Arg-Arg-7-amido-4-methylcoumarin + H2O -> Z-Arg-Arg + 7-amino-4-methylcoumarin
Inhibitors (-): nicotinamide (complete inhibition at 25 mM)
Function: malfunction (inhibition of the lysosomal cathepsin B-like protease blocks endocytosis causing cell death. Nicotinamide causes cytokinesis defects and cell cycle arrest at G2 phase); physiological function (cathepsin B-like is a lysosomal protease responsible for degradation of host-derived growth factors, such as transferrin, in the bloodstream form of Trypanosoma brucei)
Localisation: lysosome
Subunits: x * 42000, recombinant zymogen, SDS-PAGE
Molecular weight: 42000 Da (x * 42000, recombinant zymogen, SDS-PAGE)
pH optimum: 6 (assay at)
Temperature optimum: 37 °C (assay at)
Cloning: recombinant expression in Pichia pastoris
Names used: CatB

Cheng, M.; Yang, X.; Li, Z.; He, H.; Qu, Z.; He, A.; Wu, Z.; Zhan, X. Cloning and characterization of a novel cathepsin B-like cysteine proteinase from Angiostrongylus cantonensis (2012), Parasitol. Res., 110, 2413-2422.
Organisms: Angiostrongylus cantonensis
Substrates and products: hemoglobinase + H2O -> ? (degradation); human IgG + H2O -> ? (degradation); Z-Arg-Arg-7-amido-4-methylcoumarin + H2O -> Z-Arg-Arg + 7-amino-4-methylcoumarin
Inhibitors (-): (1S,2S)-2-(((S)-1-((4-guanidinobutyl)amino)-4-methyl-1-oxopentan-2-yl)carbamoyl)cyclopropanecarboxylic acid (i.e. E-64)
Function: evolution (the enzyme is related to other cathepsin B family members with the conserved catalytic triad (Cys, His, Asn) and diagnostic occluding loop); the conserved residues Cys122, His292, and Asn312 form the typical cysteine protease catalytic triad. The enzyme sequence contains a specific hemoglobinase motif and might have a hemoglobinase -degrading function; physiological function (the mature enzyme is an excretory/secretory product of of L4 larval stage of Angiostrongylus cantonensis, excretory-secretory antigens are involved in parasite-host interactions)
Localisation: extracellular (the excretory/secretory enzyme is synthesized as preproprotein composed of a signal sequence, a proenzyme region , and a mature proteinase sequence)
Source tissue: intestine (mainly); larva (fourth-stage larvae, the mature enzyme is an excretory/secretory product of of L4 larval stage); enzyme expression throughout various developmental stages, L3, L4, adult male and female worms, immunohistochemic analysis
Post-translational modification: proteolytic modification (the enzyme is synthesized as preproprotein composed of a signal sequence, a proenzyme region , and a mature proteinase sequence)
Subunits: x * 37800, about, preproprotein, sequence calculation, x * 27400, about, mature protein, sequence calculation; the preproprotein is composed of a signal sequence of 17 residues, a proenzyme region of 76 amino acids, and a mature proteinase sequence of 251 amino acids in length
Molecular weight: 27400 Da (x * 37800, about, preproprotein, sequence calculation, x * 27400, about, mature protein, sequence calculation); 37800 Da (x * 37800, about, preproprotein, sequence calculation, x * 27400, about, mature protein, sequence calculation)
pH optimum: 5.5
Temperature optimum: 37 °C (assay at)
pI: 4.89 (sequence calculation, mature protein); 5.42 (sequence calculation, preproprotein)
Cloning: cDNA library screening, DNA and amino acid sequence determination and analysis, phylogenetic analysis and tree, recombinant expression of His6-tagged enzyme in Escherichia coli strain BL21(DE3)
Purification: recombinant His6-tagged enzyme from Escherichia coli strain BL21(DE3) by nickel affinity chromatography and dialysis
Names used: cathepsin B-like cysteine proteinase; CBL1

Rieux, A.; Gras, S.; Lecaille, F.; Niepceron, A.; Katrib, M.; Smith, N.C.; Lalmanach, G.; Brossier, F. Eimeripain, a cathepsin B-like cysteine protease, expressed throughout sporulation of the apicomplexan parasite Eimeria tenella (2012), PLoS ONE, 7, e31914.
Organisms: Eimeria tenella
Protein: G9IBU6
Substrates and products: Z-Leu-Arg-7-amido-4-methylcoumarin + H2O -> Z-Leu-Arg + 7-amino-4-methylcoumarin; Z-Phe-Arg-7-amido-4-methylcoumarin + H2O -> Z-Phe-Arg + 7-amino-4-methylcoumarin
Inhibitors (-): CA-074 (a specific cathepsin B inhibitor, the membrane-permeable derivative of CA-074, impairs invasion of epithelial MDBK cells by Eimeria tenella sporozoites)
Function: evolution (the enzyme is classified as a papain-like protease with similar characteristics to toxopain-1 from the related apicomplexan parasite, Toxoplasma gondii); enzyme catalytic domain homology modeling, overview
Source tissue: the enzyme is expressed throughout sporulation and has a punctate distribution in the bodies of extra- and intracellular parasites, expression profile, overview; oocyte; sporozoite (extracellular and intracellular sporozoites)
Cloning: recombinant expression of eimeripain fused to the fluorescent protein mCherry
Names used: cathepsin B-like cysteine protease; eimeripain

Long, Y.; Cao, B.; Yu, L.; Tukayo, M.; Feng, C.; Wang, Y.; Luo, D. Angiostrongylus cantonensis cathepsin B-like protease (Ac-cathB-1) is involved in host gut penetration (2015), Parasite, 22, 37 .
Organisms: Angiostrongylus cantonensis
Protein: E5KEA9 (isoform cathepsin B-like cysteine proteinase 1)
Substrates and products: fibronectin + H2 -> ?; IEC-6 monolayer + H2O -> ? (enzyme hydrolyzes the extracellular matrix of rat intestine epithelial cell line IEC-6 monolayer that the intercellular space of the IEC-6 monolayer increases while the shape of the adherent cells partly rounds up); Laminin + H2O -> ?
Function: physiological function (the inhibition of CathB-1 enzymatic activity with antiserum partly suppresses larval penetration ability in the isolated intestine)
Names used: CathB-1; cathepsin B-like cysteine proteinase 1

Ferrara, T.F.; Schneider, V.K.; Kishi, L.T.; Carmona, A.K.; Alves, M.F.; Belasque-Junior, J.; Rosa, J.C.; Hunter, W.B.; Henrique-Silva, F.; Soares-Costa, A. Characterization of a recombinant cathepsin B-like cysteine peptidase from Diaphorina citri Kuwayama (Hemiptera Liviidae) A putative target for control of Citrus Huanglongbing (2015), PLoS ONE, 10, e0145132 .
Organisms: Diaphorina citri
Protein: A0A0U4DX43
Substrates and products: Z-Arg-Arg-7-amido-4-methylcoumarin + H2O -> Z-Arg-Arg + 7-amino-4-methylcoumarin; Z-Phe-Arg-7-amido-4-methylcoumarin + H2O -> Z-Phe-Arg + 7-amino-4-methylcoumarin
Inhibitors (-): CA-074; CaneCPI-4; E64
IC50: 0.00000005 mM for CaneCPI-4 (pH 8.0, 37°C); 0.000000095 mM for CA-074 (pH 8.0, 37°C); 0.000014 mM for E64 (pH 8.0, 37°C)
KM: 0.00613 mM for Z-Arg-Arg-7-amido-4-methylcoumarin (pH 8.0, 37°C); 0.0235 mM for Z-Phe-Arg-7-amido-4-methylcoumarin (pH 8.0, 37°C)
Source tissue: adult (the expression of DCcathB in nymph and adult is approximately 9fold greater than in egg); gut (the expression in the gut is 175fold and 3333fold higher than in the remaining tissues and in the head, respectively); nymph (the expression of DCcathB in nymph and adult is approximately 9fold greater than in egg)
Subunits: x * 50000, SDS-PAGE, x * 41900, calculated from sequence
Cloning: expression in Pichia pastoris
Purification: recombinant prrotein
Names used: LOC103512321